Pathway figure: Conceptual model describing the response of Arthrospira sp
Paper: Molecular investigation of the radiation resistance of edible cyanobacterium Arthrospira sp. PCC 8005. Hanène Badri, et al. Microbiologyopen. 2015 Apr;4(2):187-207. PMC4398503, Figure 4
Possible Homo sapiens genes, matched automatically to the figure's text: RHOC, FES, LDLRAP1, RHOD, RHOB, RND3, HSPD1, RHOG, P4HTM, MCM8

Caption: A conceptual model describing the response of Arthrospira sp. PCC 8005 to gamma irradiation. The circular diagram represents a cell with the key genes and proteins up regulated after irradiation in Red and the down regulated ones in Bleu. Gamma irradiation leads to ROS production and Redox imbalance. Glutathione molecules are used as key antioxidant molecules for ROS scavenging (the glutathione cycle and the related enzymes involved in glutathione synthesis were highlighted). Also enzymatic antioxidants such as peroxiredoxin are used. ROS causes DNA damage, which activates DNA reparation, involving a number of different genes (uvr, rec, gyrA, mut, nudix). Oxidative stress activates the Fur regulon which controls iron homeostasis and enhance isiA gene expression for protection of the photosystems PSI and PSII. In parallel, there is shutdown of all genes related to the synthesis of photo-pigments (cpc, apc, chl), the degradation of phycobilisomes by protein NblA is activated, and there is a coordinated repression of all the genes required for photosynthesis (psa, psb, atp). There is an induction of the photosensor Cry-DASH gene and the biosynthesis pathway of pterine which are involved in signalling and phototactic movement. And there is an activation of several new genes, coding for conserved hypothetical proteins (Arh) in response to gamma rays. ROS, reactive oxygen species.
